Organism: Homo sapiens

Ligands in cell-cell communication lists:
- SCGB1A1 (Uteroglobin): listed by ConnectomeDB2025; PMID 16423471

Receptor: LCN1
Protein name: Lipocalin-1